Pathway figure: Phosphatase and tensin homolog (PTEN), a p21-activated kinase (PAK)1 blocker, interferes with coronavirus-induced PAK1-dependent signaling pathway leading to lung fibrosis
Paper: Chemical evolution for taming the ‘pathogenic kinase’ PAK1. Hiroshi Maruta, et al. Drug Discov Today. 2020 Jun;25(6):959-964. PMC7194552, F4
Possible Homo sapiens genes, matched automatically to the figure's text: PTEN, ACE2, CCL2, PAK1

Caption: Phosphatase and tensin homolog (PTEN), a p21-activated kinase (PAK)1 blocker, interferes with coronavirus-induced PAK1-dependent signaling pathway leading to lung fibrosis. Adapted, with permission, from , .
